A KEGG ortholog group

[Functional classification]
KEGG Orthology (KO) > Brite Hierarchies > Protein families: signaling and cellular processes > Transporters
Transporters > Solute carrier family (SLC) > SLC13: Human Na+-sulfate/carboxylate cotransporter

This ortholog is solute carrier family 13 (sodium/sulfate cotransporter), member 1/4.
KEGG ortholog K14444
Symbol: SLC13A1_4

[Genes in model organisms]
Homo sapiens (human): SLC13A4, SLC13A1
Mus musculus (house mouse): Slc13a4, Slc13a1
Rattus norvegicus (rat): Slc13a4, Slc13a1
Danio rerio (zebrafish): slc13a4, slc13a1

[Cross-references]
GO: 0015382
TC: 2.A.47.1

[References]
Pajor AM. Molecular properties of the SLC13 family of dicarboxylate and sulfate transporters. Pflugers Arch 451:597-605 (2006) PMID:16211368
